Relations of Homo sapiens L-glutamic 5-semialdehyde in Recon X, through Pathway Commons
These relations were computed from reaction records, so a cited paper may support only one of the underlying steps.

L-glutamic 5-semialdehyde is produced from 1-pyrroline-5-carboxylate; 2-oxoglutarate(2-) [PMID 9514741]; L-gamma-glutamyl phosphate(2-) [PMID 10037775]; L-glutamate(1-) [PMID 1286669, 2211729]; ornithine [PMID 9514741].
L-glutamic 5-semialdehyde is used to produce 1-pyrroline-5-carboxylate [PMID 10037775]; 2-oxoglutarate(2-) [PMID 9514741]; L-glutamate(1-) [PMID 1286669, 2211729]; ornithine [PMID 9514741].
L-glutamic 5-semialdehyde reacts with L-glutamate(1-) [PMID 9514741].